MNXR155996: Dopamine 4-0-Sulfate Transport (Diffusion)

Reaction: dopamine 4-O-sulfate (MNXM17397) [side 1] = dopamine 4-O-sulfate (MNXM17397) [side 2]
Mass and charge balanced. Transport between compartments.
Compounds:
- dopamine 4-O-sulfate (MNXM17397; chebi:133529), C8H11NO5S, charge 0, SMILES [NH3+]CCC1=CC(O)=C(OS(=O)(=O)[O-])C=C1

The same reaction in each source database:
- BiGG DOPA4SFt (Dopamine 4-0-Sulfate Transport (Diffusion)): Dopamine 4-O-Sulphate [extracellular] = Dopamine 4-O-Sulphate [cytosol]
- BiGG EX_dopa4sf_e (Exchange of Dopamine 4-O-Sulfate): Dopamine 4-O-Sulphate [model boundary] = Dopamine 4-O-Sulphate [extracellular]
- VMH DOPA4SFt: Dopamine 4-O-Sulphate [cytosol] => Dopamine 4-O-Sulphate [extracellular]
